Antibody-dependent enhancement (ADE) of Zika virus (ZIKV) and strategies to limit it
Advances in Developing Therapies to Combat Zika Virus: Current Knowledge and Future Perspectives. Ashok Munjal, et al. Front Microbiol. 2017;8:1469. PMC5541032, F3

Antibody-dependent enhancement (ADE) of Zika virus (ZIKV) and strategies to limit it. (A) General ADE mechanism. (1) FcγRs are receptors present on the surface of various immune cells. Binding of antibody along with ZIKV results in (2) internalization of immune complexes into cells, (3) a reduction of IL12, TNFα, and IFNγ expression levels, and (4) increased levels of IL6 and IL12 (5). IL10 acts in an autocrine manner and binds to its own receptor (6), inhibiting the JAK-STAT pathway (7), which leads to reduced IRF1 production (8) and reduced IFN-stimulated response element (IRF1) production, resulting in decreased nitric oxide production. Nitric oxide, a diffusible radical antimicrobial and anti-viral, is reduced (9), which results in an increase in the number of infectious virus particles (10) IFNα/β are inhibited (11), diffuse out from the cell (12), and bind to their own receptors to reduce JAK-STAT signaling. (B) Antibodies engineered to prevent ADE (12) Engineered antibodies having LALA mutations in their Fc region are able to neutralize virus but fail to bind to FcγRs, thus preventing ADE.

Automatic matches of the figure's words to Homo sapiens gene names (unchecked): STAT1, IL6, IL10
Automatic matches of the figure's words to Mus musculus gene names (unchecked): Stat1, Ifna, Il6, Il10
